Wdr37 (MGI:MGI:1920393)
Organism: Mus musculus
Type: Gene Ontology causal activity model

Annotated activities:
- Wdr37 acts causally upstream of or within corpus callosum development [mutant phenotype: PMID 29078390]
- Wdr37 has no recorded molecular function [no data found: GO_REF:0000015]